An enzyme

## Reaction
  xyloglucan + H2O = xyloglucan oligosaccharides

## Substrates
  xyloglucan; H2O

## Products
  xyloglucan oligosaccharides

The enzyme described above: xyloglucan-specific endo-beta-1,4-glucanase
EC 3.2.1.151
Class: Hydrolases > Glycosylases > Glycosidases, i.e. enzymes that hydrolyse O- and S-glycosyl compounds
Systematic name: [(1->6)-alpha-D-xylo]-(1->4)-beta-D-glucan glucanohydrolase
Also called: XEG; xyloglucan endo-beta-1,4-glucanase; xyloglucanase; xyloglucanendohydrolase; XH; 1,4-beta-D-glucan glucanohydrolase

## Comment
  The enzyme from Aspergillus aculeatus is specific for xyloglucan and does not hydrolyse other cell-wall components. The reaction involves endohydrolysis of 1,4-beta-D-glucosidic linkages in xyloglucan with retention of the beta-configuration of the glycosyl residues.

## Orthologs
  xyloglucan-specific endo-beta-1,4-glucanase (XEG, K18576)

## History
  EC 3.2.1.151 created 2003

## References
  Pauly M et al. A xyloglucan-specific endo-beta-1,4-glucanase from Aspergillus aculeatus: expression cloning in yeast, purification and characterization of the recombinant enzyme. Glycobiology 9:93-100 (1999) PMID:9884411
  Grishutin SG et al. Specific xyloglucanases as a new class of polysaccharide-degrading enzymes. Biochim Biophys Acta 1674:268-81 (2004) PMID:15541296
